A pathway in Beta vulgaris.

Steps of the pathway:
- Photoperiod (LD) -> BTC1
- BTC1 <-> BvBBX19 (dashed line)
- BTC1 -> BvFT2 (dashed line)
- BTC1 -| BvFT1 (dashed line)
- BvFT2 -> Bolting
- BvFT2 -> Flowering
- BvFT1 -| BvFT2 (dashed line)
- Photoperiod (LD) -> btc1
- btc1 <-> BvBBX19 (dashed line)
- btc1 -| BvFT1 (dashed line)
- btc1 -> BvFT2 (dashed line)
- BvFT1 -| Bolting
- Vernalization -> btc1
- Vernalization -> Bolting (dashed line)

Also drawn, without a connecting line: To be integrated into pathway: (BvGI, BvFLK, BvTOC1, BvLD, BvMFT1, BvCDF1, BvCEN1, BvPRR5, BvFL1, BvPRR7, BvZTL, BvLHY, BvGA20OX1, BvCOL2, BvTOL1, BvCDF2, BvCOL3, BvLDL1, BvPRR9, BvBFT1, BvCOL1); BvPRR7

Pathway name: Flowering time pathway
Organism: Beta vulgaris. WikiPathways WP2603.
Classified as: signaling pathway

Sugar beet (Beta vulgaris subsp. vulgaris L.) belongs to the plant family Amaranthaceae and is a biennial plant responding to long days after a cold period. It is, however, cultivated as an annual crop, since the sucrose stored in the thickened taproot during the first vegetation period is used for bolting and flowering in the second growing season in response to vernalization thus reducing sugar yield. Much less is known on flowering time regulation in sugar beet than in the model plant Arabidopsis thaliana. One major gene involved in bolting/flowering time control in sugar beet is BTC1, controlling expression of the two beet FT homologs, of which one (BvFT1) has become a floral repressor, whereas the other (BvFT2) has retained its flowering-promoting function.

Diagram labels: Annuals; Biennials, vernalized; Biennials; Legend; no direct interaction proven; Flowering
Notes on components:
- BvFL1: 3 splice variants
Literature for components:
- BTC1: PMID 22608508
- BvGI: PMID 22608508
- BvFLK: PMID 20974738
- BvBBX19: PMID 24965366
- BvTOC1: PMID 22608508
- BvLD: PMID 20974738
- BvMFT1: PMID 21127254
- BvCDF1: PMID 22608508
- BvCEN1: PMID 21127254
- BvPRR5: PMID 22608508
- BvFL1: PMID 17179080, 24782884
- BvFT1: PMID 21127254
- BvPRR7: PMID 22608508
- BvZTL: PMID 22608508
- BvLHY: PMID 22608508
- BvCOL2: PMID 18495636
- BvTOL1: PMID 22608508
- BvCDF2: PMID 22608508
- BvCOL3: PMID 18495636
- BvLDL1: PMID 20974738
- BvFT2: PMID 21127254
- BvPRR9: PMID 22608508
- BvBFT1: PMID 21127254
- BvCOL1: PMID 18495636
- btc1: PMID 22608508
References:
- Pin PA et al. (2012) The role of a pseudo-response regulator gene in life cycle adaptation and domestication of beet. Curr Biol. PMID 22608508
- Dally N et al. (2014) The B2 flowering time locus of beet encodes a zinc finger transcription factor. Proc Natl Acad Sci U S A. PMID 24965366
- Abou-Elwafa SF et al. (2011) Conservation and divergence of autonomous pathway genes in the flowering regulatory network of Beta vulgaris. J Exp Bot. PMID 20974738
- Pin PA et al. (2010) An antagonistic pair of FT homologs mediates the control of flowering time in sugar beet. Science. PMID 21127254
- Reeves PA et al. (2007) Evolutionary conservation of the FLOWERING LOCUS C-mediated vernalization response: evidence from the sugar beet (Beta vulgaris). Genetics. PMID 17179080
- Vogt SH et al. (2014) The FLC-like gene BvFL1 is not a major regulator of vernalization response in biennial beets. Front Plant Sci. PMID 24782884
- Chia TY et al. (2008) Sugar beet contains a large CONSTANS-LIKE gene family including a CO homologue that is independent of the early-bolting (B) gene locus. J Exp Bot. PMID 18495636